formate(in) + H(+)(in) = formate(out) + H(+)(out)
Rhea reaction RHEA:80887

Left side:
- formate (inside): CHEBI:15740; formula CHO2, charge -1; SMILES O=C[O-]
- H(+) [hydron] (inside): CHEBI:15378; formula H, charge 1; SMILES [H+]
Right side:
- formate (outside): CHEBI:15740; formula CHO2, charge -1; SMILES O=C[O-]
- H(+) [hydron] (outside): CHEBI:15378; formula H, charge 1; SMILES [H+]
Reaction SMILES (left to right): [H]C(=O)[O-].[H+]>>[H]C(=O)[O-].[H+]
Status: approved, transport across a membrane, chemically balanced.

Enzymes curated in Swiss-Prot (9 proteins, 7 organisms):
- Plasmodium falciparum (isolate 3D7): PF3D7_0316600, Formate-nitrite transporter (O77389; experimental; PMID:25669138, PMID:25823844)
- Toxoplasma gondii (strain ATCC 50611 / Me49): TGME49_209800, Formate-nitrite transporter 1 (A0A125YSC7; experimental; PMID:30237165); TGME49_292110, Formate-nitrite transporter 2 (S8EXD2; experimental; PMID:30237165); TGME49_229170, Formate-nitrite transporter 3 (S8GBB9; experimental; PMID:30237165)
- Entamoeba histolytica (strain ATCC 30459 / HM-1:IMSS / ABRM): EHI_198990, Formate-nitrite transporter (C4LWU5; by similarity)
- Plasmodium knowlesi (strain H): PKNH_0825200, Formate-nitrite transporter (A0A679KXN5; by similarity)
- Plasmodium malariae: FNT, Formate-nitrite transporter (A0A1C3KYI2; by similarity)
- Plasmodium ovale: FNT, Formate-nitrite transporter (A0A1D3TGZ2; by similarity)
- Plasmodium vivax: PVC01_080028700, Formate-nitrite transporter (A0A1G4GWI6; by similarity)

Literature: PMID:25669138, PMID:25823844
